beta-Cyclopiazonate
KEGG compound C02899
Also called: beta-Cyclopiazonic acid

## Properties
  Formula: C20H22N2O3
  Exact mass: 338.1630
  Mol weight: 338.40

## Reactions
  beta-Cyclopiazonate + Acceptor <=> Cyclopiazonic acid + Reduced acceptor (R04080, EC 1.21.99.1)

## Classification
  Lipids > PK  Polyketides > PK14 Non-ribosomal peptide/polyketide hybrids

## Cross-references
  PubChem: 5828
  NIKKAJI: J91.897K
